Pathway figure: Sites of Metabolism for Fructose
Paper: Fructose: Metabolic signal and modern hazard. Richard J Johnson, et al. Nat Metab. 2026 May;8(5). PMC13178449, F5

Caption: A) Dietary Fructose: Fructose metabolism begins with absorption by enterocytes of the small intestine, gets exported to the portal circulation, and picked up by the liver and systemic circulation. B) Endogenous Fructose: Fructose can also be produced endogenously from glucose through the polyol pathway (blue box). Fructose production is regulated by Aldose reductase. Those tissues with constitutive expression are listed in black in box on the left. Other tissues require induced expression by various stresses listed in brown in middle box. Created in BioRender. Sánchez-Lozada, L.G. (2025)
